Organism: Homo sapiens
Category: Metabolite Pathway / Metabolic

## Description
Calcium acetate is a drug that is not metabolized by the human body as determined by current research and biotransformer analysis. Calcium acetate passes through the liver and is then excreted from the body mainly through the kidney.

## Proteins
Solute carrier organic anion transporter family member 1B1 (SLCO1B1, Q9Y6L6)

## Compounds and other labels in the diagram
Calcium; Liver

## References
PMID 29126136, PMID 10358072, PMID 10601278, PMID 10644574

Pathway: Calcium acetate Drug Metabolism (SMP0130533)